Caption: Isolated reaction-location relationship revision. Protein SLC27A2 is in both peroxisomes (X) and endoplasmic reticulum (ER) and it can catalyze two reactions: R03631 and R04580. R03631 is the only reaction in endoplasmic reticulum in the Phytanic acid peroxisomal oxidation pathway while there are other reactions connected with R04580 in endoplasmic reticulum in the Bile acid biosynthesis pathway. This strongly suggests that SLC27A2 may only catalyze R03631 in peroxisome but not in endoplasmic reticulum.
Paper: Compartmentalization of the Edinburgh Human Metabolic Network. Tong Hao, et al. BMC Bioinformatics. 2010;11:393-393. PMC2918583, F4
Pathway figure: Isolated reaction-location relationship revision
